1-methylanthracene (part 1 of 4)
Mus musculus, Comparative Toxicogenomics Database, MeSH C051246

1-methylanthracene results in decreased expression of protein:
- Gja1 (PMID 30668803)

1-methylanthracene results in decreased localization of protein:
- Gja1 (PMID 30668803)

Interactions in context:
- [1-methylanthracene co-treated with fluoranthene] results in decreased expression of ABCD1 mRNA (PMID 28329830)
- [1-methylanthracene co-treated with fluoranthene] results in increased expression of ABL2 mRNA (PMID 28329830)
- [1-methylanthracene co-treated with fluoranthene] results in increased expression of ABTB2 mRNA (PMID 28329830)
- [1-methylanthracene co-treated with fluoranthene] results in decreased expression of ACAD10 mRNA (PMID 28329830)
- [1-methylanthracene co-treated with fluoranthene] results in increased expression of ACBD3 mRNA (PMID 28329830)
- [1-methylanthracene co-treated with fluoranthene] results in increased expression of ACOT2 mRNA (PMID 28329830)
- [1-methylanthracene co-treated with fluoranthene] results in increased expression of ACSL4 mRNA (PMID 28329830)
- [1-methylanthracene co-treated with fluoranthene] results in decreased expression of ACY3 mRNA (PMID 28329830)
- [1-methylanthracene co-treated with fluoranthene] results in increased expression of ADAMTS1 mRNA (PMID 28329830)
- [1-methylanthracene co-treated with fluoranthene] results in increased expression of ADAMTS4 mRNA (PMID 28329830)
- [1-methylanthracene co-treated with fluoranthene] results in decreased expression of ADAMTS5 mRNA (PMID 28329830)
- [1-methylanthracene co-treated with fluoranthene] results in decreased expression of ADGRD1 mRNA (PMID 28329830)
- [1-methylanthracene co-treated with fluoranthene] results in increased expression of ADH1 mRNA (PMID 28329830)
- [1-methylanthracene co-treated with fluoranthene] results in increased expression of ADH7 mRNA (PMID 28329830)
- [1-methylanthracene co-treated with fluoranthene] results in decreased expression of ADI1 mRNA (PMID 28329830)
- [1-methylanthracene co-treated with fluoranthene] results in increased expression of AFF1 mRNA (PMID 28329830)
- [1-methylanthracene co-treated with fluoranthene] results in increased expression of AFG2A mRNA (PMID 28329830)
- [1-methylanthracene co-treated with fluoranthene] results in increased expression of AFTPH mRNA (PMID 28329830)
- [1-methylanthracene co-treated with fluoranthene] results in decreased expression of AK4 mRNA (PMID 28329830)
- [1-methylanthracene co-treated with fluoranthene] results in decreased expression of AKR1C14 mRNA (PMID 28329830)
- [1-methylanthracene co-treated with fluoranthene] results in increased expression of ALDH3A1 mRNA (PMID 28329830)
- [1-methylanthracene co-treated with fluoranthene] results in decreased expression of ALKBH7 mRNA (PMID 28329830)
- [1-methylanthracene co-treated with fluoranthene] results in decreased expression of AMPD3 mRNA (PMID 28329830)
- [1-methylanthracene co-treated with fluoranthene] results in increased expression of ANGPTL4 mRNA (PMID 28329830)
- [1-methylanthracene co-treated with fluoranthene] results in increased expression of ANKRD11 mRNA (PMID 28329830)
- [1-methylanthracene co-treated with fluoranthene] results in decreased expression of ANKRD37 mRNA (PMID 28329830)
- [1-methylanthracene co-treated with fluoranthene] results in increased expression of ANTXR2 mRNA (PMID 28329830)
- [1-methylanthracene co-treated with fluoranthene] results in decreased expression of AP1S1 mRNA (PMID 28329830)
- [1-methylanthracene co-treated with fluoranthene] results in decreased expression of APLN mRNA (PMID 28329830)
- [1-methylanthracene co-treated with fluoranthene] results in increased expression of APOBR mRNA (PMID 28329830)
- [1-methylanthracene co-treated with fluoranthene] results in increased expression of ARAP2 mRNA (PMID 28329830)
- [1-methylanthracene co-treated with fluoranthene] results in increased expression of ARHGEF2 mRNA (PMID 28329830)
- [1-methylanthracene co-treated with fluoranthene] results in increased expression of ARHGEF28 mRNA (PMID 28329830)
- [1-methylanthracene co-treated with fluoranthene] results in increased expression of ARID5A mRNA (PMID 28329830)
- [1-methylanthracene co-treated with fluoranthene] results in decreased expression of ARL2BP mRNA (PMID 28329830)
- [1-methylanthracene co-treated with fluoranthene] results in increased expression of ARL5B mRNA (PMID 28329830)
- [1-methylanthracene co-treated with fluoranthene] results in decreased expression of ARRDC4 mRNA (PMID 28329830)
- [1-methylanthracene co-treated with fluoranthene] results in decreased expression of ARSJ mRNA (PMID 28329830)
- [1-methylanthracene co-treated with fluoranthene] results in increased expression of ASAP2 mRNA (PMID 28329830)
- [1-methylanthracene co-treated with fluoranthene] results in increased expression of ASCC3 mRNA (PMID 28329830)
- [1-methylanthracene co-treated with fluoranthene] results in increased expression of ATF3 mRNA (PMID 28329830)
- [1-methylanthracene co-treated with fluoranthene] results in increased expression of ATF4 mRNA (PMID 28329830)
- [1-methylanthracene co-treated with fluoranthene] results in decreased expression of ATOX1 mRNA (PMID 28329830)
- [1-methylanthracene co-treated with fluoranthene] results in decreased expression of ATP23 mRNA (PMID 28329830)
- [1-methylanthracene co-treated with fluoranthene] results in increased expression of AVL9 mRNA (PMID 28329830)
- [1-methylanthracene co-treated with fluoranthene] results in decreased expression of AXIN2 mRNA (PMID 28329830)
- [1-methylanthracene co-treated with fluoranthene] results in decreased expression of BBS7 mRNA (PMID 28329830)
- [1-methylanthracene co-treated with fluoranthene] results in increased expression of BCAR3 mRNA (PMID 28329830)
- [1-methylanthracene co-treated with fluoranthene] results in increased expression of BCL10 mRNA (PMID 28329830)
- [1-methylanthracene co-treated with fluoranthene] results in increased expression of BCL3 mRNA (PMID 28329830)
- SB 203580 inhibits the reaction [[1-methylanthracene co-treated with fluoranthene] results in increased expression of BCL3 mRNA] (PMID 28329830)
- [1-methylanthracene co-treated with fluoranthene] results in increased expression of BCL6 mRNA (PMID 28329830)
- [1-methylanthracene co-treated with fluoranthene] results in decreased expression of BCL9 mRNA (PMID 28329830)
- [1-methylanthracene co-treated with fluoranthene] results in increased expression of BDNF mRNA (PMID 28329830)
- [1-methylanthracene co-treated with fluoranthene] results in increased expression of BIRC3 mRNA (PMID 28329830)
- [1-methylanthracene co-treated with fluoranthene] results in increased expression of BLZF1 mRNA (PMID 28329830)
- [1-methylanthracene co-treated with fluoranthene] results in increased expression of BMP2K mRNA (PMID 28329830)
- [1-methylanthracene co-treated with fluoranthene] results in decreased expression of BNIP3 mRNA (PMID 28329830)
- [1-methylanthracene co-treated with fluoranthene] results in increased expression of BRD1 mRNA (PMID 28329830)
- [1-methylanthracene co-treated with fluoranthene] results in increased expression of BTAF1 mRNA (PMID 28329830)
- [1-methylanthracene co-treated with fluoranthene] results in increased expression of BTG1 mRNA (PMID 28329830)
- [1-methylanthracene co-treated with fluoranthene] results in increased expression of BTG2 mRNA (PMID 28329830)
- [1-methylanthracene co-treated with fluoranthene] results in decreased expression of C1RL mRNA (PMID 28329830)
- [1-methylanthracene co-treated with fluoranthene] results in decreased expression of CALM3 mRNA (PMID 28329830)
- [1-methylanthracene co-treated with fluoranthene] results in increased expression of CARS1 mRNA (PMID 28329830)
- [1-methylanthracene co-treated with fluoranthene] results in increased expression of CASP4 mRNA (PMID 28329830)
- [1-methylanthracene co-treated with fluoranthene] results in decreased expression of CASP6 mRNA (PMID 28329830)
- [1-methylanthracene co-treated with fluoranthene] results in decreased expression of CAVIN1 mRNA (PMID 28329830)
- [1-methylanthracene co-treated with fluoranthene] results in decreased expression of CAVIN3 mRNA (PMID 28329830)
- [1-methylanthracene co-treated with fluoranthene] results in decreased expression of CBY1 mRNA (PMID 28329830)
- [1-methylanthracene co-treated with fluoranthene] results in increased expression of CCDC186 mRNA (PMID 28329830)
- [1-methylanthracene co-treated with fluoranthene] results in increased expression of CCL2 mRNA (PMID 28329830)
- SB 203580 inhibits the reaction [[1-methylanthracene co-treated with fluoranthene] results in increased expression of CCL2 mRNA] (PMID 28329830)
- [1-methylanthracene co-treated with fluoranthene] results in increased expression of CCL7 mRNA (PMID 28329830)
- SB 203580 inhibits the reaction [[1-methylanthracene co-treated with fluoranthene] results in increased expression of CCL7 mRNA] (PMID 28329830)
- [1-methylanthracene co-treated with fluoranthene] results in increased expression of CCN1 mRNA (PMID 28329830)
- [1-methylanthracene co-treated with fluoranthene] results in decreased expression of CCNA2 mRNA (PMID 28329830)
- [1-methylanthracene co-treated with fluoranthene] results in decreased expression of CCND1 mRNA (PMID 28329830)
- [1-methylanthracene co-treated with fluoranthene] results in decreased expression of CCNE2 mRNA (PMID 28329830)
- [1-methylanthracene co-treated with fluoranthene] results in increased expression of CCNL1 mRNA (PMID 28329830)
- [1-methylanthracene co-treated with fluoranthene] results in increased expression of CCR7 mRNA (PMID 28329830)
- SB 203580 inhibits the reaction [[1-methylanthracene co-treated with fluoranthene] results in increased expression of CCR7 mRNA] (PMID 28329830)
- [1-methylanthracene co-treated with fluoranthene] results in increased expression of CCSER1 mRNA (PMID 28329830)
- [1-methylanthracene co-treated with fluoranthene] results in increased expression of CDC42EP3 mRNA (PMID 28329830)
- [1-methylanthracene co-treated with fluoranthene] results in decreased expression of CDC6 mRNA (PMID 28329830)
- [1-methylanthracene co-treated with fluoranthene] results in decreased expression of CDIPT mRNA (PMID 28329830)
- [1-methylanthracene co-treated with fluoranthene] results in increased expression of CDK18 mRNA (PMID 28329830)
- [1-methylanthracene co-treated with fluoranthene] results in increased expression of CDKN1A mRNA (PMID 28329830)
- SB 203580 inhibits the reaction [[1-methylanthracene co-treated with fluoranthene] results in increased expression of CDKN1A mRNA] (PMID 28329830)
- [1-methylanthracene co-treated with fluoranthene] results in decreased expression of CDKN2C mRNA (PMID 28329830)
- [1-methylanthracene co-treated with fluoranthene] results in decreased expression of CDON mRNA (PMID 28329830)
- [1-methylanthracene co-treated with fluoranthene] results in increased expression of CDR2 mRNA (PMID 28329830)
- [1-methylanthracene co-treated with fluoranthene] results in increased expression of CEBPB mRNA (PMID 28329830)
- [1-methylanthracene co-treated with fluoranthene] results in increased expression of CEBPD mRNA (PMID 28329830)
- [1-methylanthracene co-treated with fluoranthene] results in increased expression of CEBPG mRNA (PMID 28329830)
- [1-methylanthracene co-treated with fluoranthene] results in increased expression of CEBPZ mRNA (PMID 28329830)
- [1-methylanthracene co-treated with fluoranthene] results in decreased expression of CEBPZOS mRNA (PMID 28329830)
- [1-methylanthracene co-treated with fluoranthene] results in decreased expression of CENPX mRNA (PMID 28329830)
- [1-methylanthracene co-treated with fluoranthene] results in increased expression of CEP85L mRNA (PMID 28329830)
- [1-methylanthracene co-treated with fluoranthene] results in increased expression of CHAC1 mRNA (PMID 28329830)
- [1-methylanthracene co-treated with fluoranthene] results in increased expression of CHD2 mRNA (PMID 28329830)
- [1-methylanthracene co-treated with fluoranthene] results in increased expression of CHEK2 mRNA (PMID 28329830)
- [1-methylanthracene co-treated with fluoranthene] results in increased expression of CHIC2 mRNA (PMID 28329830)
- [1-methylanthracene co-treated with fluoranthene] results in increased expression of CHKA mRNA (PMID 28329830)
- [1-methylanthracene co-treated with fluoranthene] results in decreased expression of CHST12 mRNA (PMID 28329830)
- [1-methylanthracene co-treated with fluoranthene] results in increased expression of CLDN25 mRNA (PMID 28329830)
- [1-methylanthracene co-treated with fluoranthene] results in increased expression of CLEC2D mRNA (PMID 28329830)
- [1-methylanthracene co-treated with fluoranthene] results in increased expression of CLK1 mRNA (PMID 28329830)
- [1-methylanthracene co-treated with fluoranthene] results in increased expression of CLK4 mRNA (PMID 28329830)
- [1-methylanthracene co-treated with fluoranthene] results in increased expression of CMTR2 mRNA (PMID 28329830)
- [1-methylanthracene co-treated with fluoranthene] results in increased expression of CNNM4 mRNA (PMID 28329830)
- [1-methylanthracene co-treated with fluoranthene] results in decreased expression of COPRS mRNA (PMID 28329830)
- [1-methylanthracene co-treated with fluoranthene] results in increased expression of COQ10B mRNA (PMID 28329830)
- [1-methylanthracene co-treated with fluoranthene] results in decreased expression of COX20 mRNA (PMID 28329830)
- [1-methylanthracene co-treated with fluoranthene] results in increased expression of CPEB4 mRNA (PMID 28329830)
- [1-methylanthracene co-treated with fluoranthene] results in increased expression of CPOX mRNA (PMID 28329830)
- [1-methylanthracene co-treated with fluoranthene] results in decreased expression of CPT2 mRNA (PMID 28329830)
- [1-methylanthracene co-treated with fluoranthene] results in increased expression of CREB5 mRNA (PMID 28329830)
- [1-methylanthracene co-treated with fluoranthene] results in increased expression of CREBRF mRNA (PMID 28329830)
- [1-methylanthracene co-treated with fluoranthene] results in decreased expression of CRIP1 mRNA (PMID 28329830)
- [1-methylanthracene co-treated with fluoranthene] results in decreased expression of CSDC2 mRNA (PMID 28329830)
- [1-methylanthracene co-treated with fluoranthene] results in increased expression of CSGALNACT2 mRNA (PMID 28329830)
- [1-methylanthracene co-treated with fluoranthene] results in increased expression of CSRNP1 mRNA (PMID 28329830)
- [1-methylanthracene co-treated with fluoranthene] results in increased expression of CTTNBP2NL mRNA (PMID 28329830)
- [1-methylanthracene co-treated with fluoranthene] results in increased expression of CXCL1 mRNA (PMID 28329830)
- [1-methylanthracene co-treated with fluoranthene] results in increased expression of CXCL10 mRNA (PMID 28329830)
- [1-methylanthracene co-treated with fluoranthene co-treated with Benzo(a)pyrene] results in increased expression of CYP1B1 mRNA (PMID 29170806)
- [1-methylanthracene co-treated with fluoranthene] results in increased expression of CYP1B1 mRNA (PMID 28329830)
- [1-methylanthracene co-treated with fluoranthene] results in increased expression of D16ERTD472E mRNA (PMID 28329830)
- [1-methylanthracene co-treated with fluoranthene] results in increased expression of DDIT3 mRNA (PMID 28329830)
- [1-methylanthracene co-treated with fluoranthene] results in increased expression of DDIT4 mRNA (PMID 28329830)
- SB 203580 inhibits the reaction [[1-methylanthracene co-treated with fluoranthene] results in increased expression of DDIT4 mRNA] (PMID 28329830)
- [1-methylanthracene co-treated with fluoranthene] results in decreased expression of DDX5 mRNA (PMID 28329830)
- [1-methylanthracene co-treated with fluoranthene] results in decreased expression of DEFB1 mRNA (PMID 28329830)
- [1-methylanthracene co-treated with fluoranthene] results in decreased expression of DEXI mRNA (PMID 28329830)
- [1-methylanthracene co-treated with fluoranthene] results in decreased expression of DHCR24 mRNA (PMID 28329830)
- [1-methylanthracene co-treated with fluoranthene] results in decreased expression of DHCR7 mRNA (PMID 28329830)
- [1-methylanthracene co-treated with fluoranthene] results in increased expression of DHRS9 mRNA (PMID 28329830)
- [1-methylanthracene co-treated with fluoranthene] results in increased expression of DHX40 mRNA (PMID 28329830)
- [1-methylanthracene co-treated with fluoranthene] results in increased expression of DIP2C mRNA (PMID 28329830)
- [1-methylanthracene co-treated with fluoranthene] results in decreased expression of DIPK1A mRNA (PMID 28329830)
- [1-methylanthracene co-treated with fluoranthene] results in increased expression of DLG4 mRNA (PMID 28329830)
- [1-methylanthracene co-treated with fluoranthene] results in decreased expression of DLX2 mRNA (PMID 28329830)
- [1-methylanthracene co-treated with fluoranthene] results in decreased expression of DMAC2L mRNA (PMID 28329830)
- [1-methylanthracene co-treated with fluoranthene] results in increased expression of DNAJB9 mRNA (PMID 28329830)
- SB 203580 inhibits the reaction [[1-methylanthracene co-treated with fluoranthene] results in increased expression of DNAJB9 mRNA] (PMID 28329830)
- [1-methylanthracene co-treated with fluoranthene] results in increased expression of DNTTIP2 mRNA (PMID 28329830)
- [1-methylanthracene co-treated with fluoranthene] results in increased expression of DOT1L mRNA (PMID 28329830)
- [1-methylanthracene co-treated with fluoranthene] results in increased expression of DTHD1 mRNA (PMID 28329830)
- [1-methylanthracene co-treated with fluoranthene] results in increased expression of DUSP1 mRNA (PMID 28329830)
- [1-methylanthracene co-treated with fluoranthene] results in increased expression of DUSP16 mRNA (PMID 28329830)
- [1-methylanthracene co-treated with fluoranthene] results in increased expression of DUSP4 mRNA (PMID 28329830)
- [1-methylanthracene co-treated with fluoranthene] results in increased expression of DUSP5 mRNA (PMID 28329830)
- SB 203580 inhibits the reaction [[1-methylanthracene co-treated with fluoranthene] results in increased expression of DUSP5 mRNA] (PMID 28329830)
- [1-methylanthracene co-treated with fluoranthene] results in increased expression of DUSP6 mRNA (PMID 28329830)
- [1-methylanthracene co-treated with fluoranthene] results in increased expression of DUSP8 mRNA (PMID 28329830)
- [1-methylanthracene co-treated with fluoranthene] results in increased expression of EDN1 mRNA (PMID 28329830)
- [1-methylanthracene co-treated with fluoranthene] results in increased expression of EEA1 mRNA (PMID 28329830)
- [1-methylanthracene co-treated with fluoranthene] results in decreased expression of EEIG1 mRNA (PMID 28329830)
- [1-methylanthracene co-treated with fluoranthene] results in decreased expression of EFNA2 mRNA (PMID 28329830)
- [1-methylanthracene co-treated with fluoranthene] results in increased expression of EGFR mRNA (PMID 28329830)
- [1-methylanthracene co-treated with fluoranthene] results in decreased expression of EGLN1 mRNA (PMID 28329830)
- [1-methylanthracene co-treated with fluoranthene] results in increased expression of EGR1 mRNA (PMID 28329830)
- [1-methylanthracene co-treated with fluoranthene] results in increased expression of EGR2 mRNA (PMID 28329830)
- [1-methylanthracene co-treated with fluoranthene] results in decreased expression of EHD2 mRNA (PMID 28329830)
- [1-methylanthracene co-treated with fluoranthene] results in decreased expression of EHD3 mRNA (PMID 28329830)
- [1-methylanthracene co-treated with fluoranthene] results in decreased expression of EI24 mRNA (PMID 28329830)
- [1-methylanthracene co-treated with fluoranthene] results in decreased expression of EID1 mRNA (PMID 28329830)
- [1-methylanthracene co-treated with fluoranthene] results in increased expression of EID3 mRNA (PMID 28329830)
- [1-methylanthracene co-treated with fluoranthene] results in increased expression of EIF1A mRNA (PMID 28329830)
- [1-methylanthracene co-treated with fluoranthene] results in decreased expression of EIF1B mRNA (PMID 28329830)
- [1-methylanthracene co-treated with fluoranthene] results in increased expression of EIF2AK3 mRNA (PMID 28329830)
- [1-methylanthracene co-treated with fluoranthene] results in decreased expression of ELOF1 mRNA (PMID 28329830)
- [1-methylanthracene co-treated with fluoranthene] results in decreased expression of ELOVL1 mRNA (PMID 28329830)
- [1-methylanthracene co-treated with fluoranthene] results in decreased expression of ELOVL6 mRNA (PMID 28329830)
- [1-methylanthracene co-treated with fluoranthene] results in decreased expression of EMX2 mRNA (PMID 28329830)
- [1-methylanthracene co-treated with fluoranthene] results in increased expression of ENC1 mRNA (PMID 28329830)
- SB 203580 inhibits the reaction [[1-methylanthracene co-treated with fluoranthene] results in increased expression of ENC1 mRNA] (PMID 28329830)
- [1-methylanthracene co-treated with fluoranthene] results in decreased expression of ENTREP3 mRNA (PMID 28329830)
- [1-methylanthracene co-treated with fluoranthene] results in increased expression of EPC1 mRNA (PMID 28329830)
- [1-methylanthracene co-treated with fluoranthene] results in increased expression of EPC2 mRNA (PMID 28329830)
- [1-methylanthracene co-treated with fluoranthene] results in increased expression of EPHA2 mRNA (PMID 28329830)
- [1-methylanthracene co-treated with fluoranthene] results in increased expression of EREG mRNA (PMID 28329830)
- [1-methylanthracene co-treated with fluoranthene] results in increased expression of ERN1 mRNA (PMID 28329830)
- [1-methylanthracene co-treated with fluoranthene] results in increased expression of ERRFI1 mRNA (PMID 28329830)
- SB 203580 inhibits the reaction [[1-methylanthracene co-treated with fluoranthene] results in increased expression of ERRFI1 mRNA] (PMID 28329830)
- [1-methylanthracene co-treated with fluoranthene] results in increased expression of ETS2 mRNA (PMID 28329830)
- [1-methylanthracene co-treated with fluoranthene] results in increased expression of ETV5 mRNA (PMID 28329830)
- [1-methylanthracene co-treated with fluoranthene] results in increased expression of F3 mRNA (PMID 28329830)
- [1-methylanthracene co-treated with fluoranthene] results in increased expression of FAM110C mRNA (PMID 28329830)
- [1-methylanthracene co-treated with fluoranthene] results in increased expression of FAM118A mRNA (PMID 28329830)
- [1-methylanthracene co-treated with fluoranthene] results in decreased expression of FAM136A mRNA (PMID 28329830)
- [1-methylanthracene co-treated with fluoranthene] results in increased expression of FAM13B mRNA (PMID 28329830)
- [1-methylanthracene co-treated with fluoranthene] results in decreased expression of FAM149A mRNA (PMID 28329830)
- [1-methylanthracene co-treated with fluoranthene] results in decreased expression of FAM162A mRNA (PMID 28329830)
